cannabinoid CB2 receptor agonist ABK5
Homo sapiens, Comparative Toxicogenomics Database, MeSH C000719156

Cannabinoid CB2 receptor agonist ABK5 results in decreased expression of mRNA:
- IL2, TNF (PMID 33712283)

Cannabinoid CB2 receptor agonist ABK5 results in increased phosphorylation of protein:
- MAPK1, MAPK3 (PMID 30951717)

Interactions in context:
- cannabinoid CB2 receptor agonist ABK5 inhibits the reaction [3-(2-hydroxy-4-(1,1-dimethylheptyl)phenyl)-4-(3-hydroxypropyl)cyclohexanol binds to CNR2 protein] (PMID 30951717)
- cannabinoid CB2 receptor agonist ABK5 promotes the reaction [Guanosine 5'-O-(3-Thiotriphosphate) binds to CNR2 protein] (PMID 30951717)
- cannabinoid CB2 receptor agonist ABK5 results in decreased expression of and results in decreased secretion of IL2 protein (PMID 33712283)
- Pertussis Toxin inhibits the reaction [cannabinoid CB2 receptor agonist ABK5 results in increased phosphorylation of MAPK1 protein] (PMID 30951717)
- Pertussis Toxin inhibits the reaction [cannabinoid CB2 receptor agonist ABK5 results in increased phosphorylation of MAPK3 protein] (PMID 30951717)
- cannabinoid CB2 receptor agonist ABK5 results in decreased expression of and results in decreased secretion of TNF protein (PMID 33712283)

Effects on cell and tissue processes:
- cannabinoid CB2 receptor agonist ABK5 results in decreased cell population proliferation, in Jurkat Cells (PMID 30951717)
- cannabinoid CB2 receptor agonist ABK5 results in increased negative regulation of cytokine production involved in inflammatory response, in Jurkat Cells (PMID 33712283)
- cannabinoid CB2 receptor agonist ABK5 inhibits the reaction [CXCL12 protein results in increased T cell chemotaxis], in Jurkat Cells (PMID 33712283)
